Organism: Homo sapiens
Type: enzyme
Location: Secreted
General function: Involved in calcium ion binding
Specific function: Anticoagulant plasma protein; it is a cofactor to activated protein C in the degradation of coagulation factors Va and VIIIa. It helps to prevent coagulation and stimulating fibrinolysis
Domains: EGF_CA (PF07645), Laminin_G_1 (PF00054), EGF (PF00008), Laminin_G_2 (PF02210), Gla (PF00594)

Associated metabolites:
Menadione (PMID 8161215, 12033454); Sodium Tetradecyl Sulfate (PMID 19442540, 1344580)

Gene Ontology:
Component: extracellular region
Function: cation binding; ion binding; metal ion binding; binding; calcium ion binding

References:
PMID 14702039, PMID 15489334, PMID 16959974, PMID 16335952, PMID 2820795, PMID 3467362, PMID 2148110, PMID 2148111, PMID 2944113, PMID 7482398, PMID 15952784, PMID 2143091, PMID 8298131, PMID 7803790, PMID 7545463, PMID 7579449, PMID 8977443, PMID 8639833, PMID 8781426, PMID 8943854, PMID 8765219, PMID 8701404, PMID 9031443, PMID 9241758, PMID 10447256, PMID 10613647, PMID 10706858, PMID 10790208, PMID 11372770, PMID 11776305, PMID 12351389, PMID 11858485, PMID 11927129, PMID 12632031, PMID 15238143, PMID 15712227

Protein: Vitamin K-dependent protein S (gene PROS1, UniProt P07225, HMDBP02003, locus 3q11.2)